Operon: motI to ypfD operon
Species: Bacillus subtilis 168
Database: SubtiWiki

Genes in order:
1. motI (BSU_22910): c-di-GMP receptor protein
2. ypfB (BSU_22900): unknown
3. cmk (BSU_22890): cytidylate kinase (CMP, dCMP)
4. ypfD
